Butylated Hydroxyanisole
Caenorhabditis elegans, Comparative Toxicogenomics Database, MeSH D002083

Interactions in context:
- Butylated Hydroxyanisole inhibits the reaction [sodium arsenite results in increased activity of CAT protein] (PMID 23534459)

Effects on cell and tissue processes:
- Butylated Hydroxyanisole affects the reaction [[sodium arsenite results in increased abundance of arsenite] which affects determination of adult lifespan] (PMID 23534459)
- Butylated Hydroxyanisole inhibits the reaction [[[sodium arsenite results in increased abundance of arsenite] which affects reactive oxygen species metabolic process] which results in increased abundance of Reactive Oxygen Species], in Mitochondria (PMID 23534459)
